Alx1 (ALX homeobox 1)
Rattus norvegicus, PhosphoSitePlus regulatory sites

Protein type: DNA-binding
UniProt: Q63087

Modified sites with a known effect (1):
- K131 acetylation: DSNVSSSkKRRHRTT | process: transcription, induced | PMID 12929931
